Organism: Bifidobacterium longum subsp. infantis (strain ATCC 15697 / DSM 20088 / JCM 1222 / NCTC 11817 / S12)

Sub-pathway: AMP from adenine
Step 1 of 1: Adenine phosphoribosyltransferase, gene apt (Blon_1160), UniProt B7GR20, EC 2.4.2.7
  AMP + diphosphate = 5-phospho-alpha-D-ribose 1-diphosphate + adenine [RHEA:16609]
  Location: Cytoplasm
  Function: Catalyzes a salvage reaction resulting in the formation of AMP, that is energically less costly than de novo synthesis.
  Evidence for the pathway: by sequence model

Pathway: AMP biosynthesis via salvage pathway (purine metabolism) in Bifidobacterium longum subsp. infantis (strain ATCC 15697 / DSM 20088 / JCM 1222 / NCTC 11817 / S12).
